PFKFB1 (Homo sapiens): relations recorded in HumanCyc
The pairs below are inferred automatically from reactions and complexes. Any citations are for those, not for the pair itself.

PFKFB1 catalyses a step that follows the step catalysed by FBP1 [PMID 2837207, 3052289, 7574501, 8387495, 9382095, 9464277 and 4 more]; FBP2 [PMID 2837207, 3052289, 7574501, 9382095, 9464277, 9678974 and 3 more]; GNPDA1 [PMID 2837207, 3052289, 7574501, 9438414, 9464277, 9714720 and 5 more]; GNPDA2 [PMID 2837207, 3052289, 7574501, 9438414, 9464277, 9714720 and 5 more]; GPI [PMID 819039, 2241164, 8530082, 12379646, 19064002]; MPI [PMID 12379646]; TALDO1 [PMID 2837207, 3052289, 7574501, 8300619, 9464277, 10095107 and 4 more]; TKT [PMID 2837207, 3052289, 7574501, 8419340, 9357955, 9464277 and 3 more]; TKTL1 [PMID 12379646]; TKTL2 [PMID 12379646].
PFKFB1 catalyses a step that precedes the step catalysed by GFPT1 [PMID 1460020, 7574501, 8119488, 10198162, 10329961, 11029283 and 8 more]; GFPT2 [PMID 1460020, 7574501, 8119488, 10198162, 10329961, 11029283 and 8 more]; GNPDA1 [PMID 12379646]; GNPDA2 [PMID 12379646]; GPI [PMID 819039, 2241164, 7574501, 7989588, 8119488, 8530082 and 11 more]; MPI [PMID 3080572, 7574501, 8119488, 8307007, 9525984, 9585601 and 11 more]; PFKL [PMID 2960695, 6444721, 6451249, 7574501, 7825568, 8117307 and 10 more]; PFKM [PMID 2960695, 4241008, 6444721, 6451249, 7574501, 7825568 and 10 more]; PFKP [PMID 2960695, 4241008, 6444721, 6451249, 7574501, 7825568 and 10 more].